A biosynthetic gene cluster
Organism: Pseudomonas cichorii (NCBI taxon 36746)
Biosynthetic class: NRPS, Type I
Locus: KJ513093.1. Evidence linking the locus to the compound: Knock-out studies; Gene expression correlated with compound production
Annotation: completeness complete, quality questionable.

Genes, in cluster order
- AHZ34234.1 (264 aa, - strand): LuxR. role: regulation
- AHZ34232.1 (3165 aa, + strand): CifA. role: scaffold biosynthesis (shown by knock-out); domain order Condensation_Starter - AMP-binding - PCP - Condensation_Dual - AMP-binding - PCP - Condensation_Dual - AMP-binding - PCP
- AHZ34233.1 (5829 aa, + strand): CifB. role: scaffold biosynthesis (shown by knock-out); domain order NRPS-COM_Nterm - Condensation_Dual - AMP-binding - PCP - Condensation_LCL - AMP-binding - PCP - Condensation_Dual - AMP-binding - PCP - Condensation_LCL - AMP-binding - PCP - Condensation_Dual - AMP-binding - PCP - Thioesterase - Thioesterase
- AHZ34235.1 (383 aa, + strand): MacA. role: transport
- AHZ34236.1 (668 aa, + strand): MacB. role: transport
- AHZ34237.1 (275 aa, - strand): LuxR. role: regulation

Assembly line
Module 1 on AHZ34232.1 (NRPS type1): condensation (Starter) - adenylation selecting leucine [Sequence-based prediction] - epimerase
Module 2 on AHZ34232.1 (NRPS type1): condensation (Dual) - adenylation selecting leucine [Sequence-based prediction] - epimerase
Module 3 on AHZ34232.1 (NRPS type1): condensation (Dual) - adenylation selecting glutamine [Sequence-based prediction] - epimerase
Module 4 on AHZ34233.1 (NRPS type1): condensation (Dual) - adenylation selecting leucine
Module 5 on AHZ34233.1 (NRPS type1): condensation (DCL) - adenylation selecting glutamine [Sequence-based prediction] - epimerase
Module 6 on AHZ34233.1 (NRPS type1): condensation (Dual) - adenylation selecting valine
Module 7 on AHZ34233.1 (NRPS type1): condensation (DCL) - adenylation selecting leucine [Sequence-based prediction] - epimerase
Module 8 on AHZ34233.1 (NRPS type1): condensation (Dual) - adenylation selecting leucine

References: PMID 23405865

This cluster makes cichofactin A, cichofactin B (MIBiG BGC0000323).

Compounds
- cichofactin A: C61H107N13O14, 1245.8060 Da; SMILES O=C(N[C@@H](CC(C)C)C(N[C@@H](CC(C)C)C(N[C@@H](CCC(N)=O)C(N[C@@H](CC(C)C)C(N[C@@H](CCC(N)=O)C(N[C@@H](C(C)C)C(N[C@@H](CC(C)C)C(N[C@@H](CC(C)C)C(O)=O)=O)=O)=O)=O)=O)=O)=O)[C@H](CC1=CNC=N1)NC(CC(O)CCCCCCC)=O; bioactivity: antibacterial, antifungal, surfactant
- cichofactin B: C63H111N13O14, 1273.8373 Da; SMILES O=C(N[C@@H](CC(C)C)C(N[C@@H](CC(C)C)C(N[C@@H](CCC(N)=O)C(N[C@@H](CC(C)C)C(N[C@@H](CCC(N)=O)C(N[C@@H](C(C)C)C(N[C@@H](CC(C)C)C(N[C@@H](CC(C)C)C(O)=O)=O)=O)=O)=O)=O)=O)=O)[C@H](CC1=CNC=N1)NC(CC(O)CCCCCCCCC)=O; bioactivity: antibacterial, antifungal, surfactant